Pathway figure: Complex cell–cell communication networks in renal cancer illuminated by single-cell sequencing
Paper: Single-cell sequencing technology in renal cancer: insights into tumor biology and clinical application. Hanzhong Zhang, et al. Biomark Res. 2025;13(NA). PMC12486790, F3
Text mining of the figure suggests these Homo sapiens genes: MMP1, MMP3, MMP10, CEBPB, AXL, GAS6, CXCR4, CXCL12, EGFR, APOE, PLXNB2, LRP5, DDR1, HAS2, HMMR, LTF, LRP1

Caption: The complex cell–cell communication networks in renal cancer illuminated by single-cell sequencing. A In RCC, the interaction between tumor cells and macrophages plays a critical role in mediating the degradation of the ECM and the promotion of the RCC EMT and metastasis. B In ccRCC, mesenchymal-like cells (ccRCC.mes) within the TME drive the differentiation of pericytes into myofibroblasts (myCAF). Conversely, these myofibroblasts enhance the mesenchymal characteristics of ccRCC cells, thereby promoting the EMT process. C RCC tumor cells engage in intricate intercellular communications, with the ANG-EGFR/PLXNB2 pathway playing a pivotal role in suppressing inflammatory responses and promoting tumor cell proliferation. D There is extensive intercellular communication between RCC tumor cells and stromal cells, ultimately contributing to the advancement of the RCC. This figure was created based on the tools provided by Figuredraw.com
